Text mining of the figure suggests these Homo sapiens genes: TRB, PIK3CA, PIK3CG, PIK3R3, PIK3R4, PIK3CB, PIK3CD, PIK3R5, PIK3R6, AKT2, AKT3, AKT1, STAT1

Caption: TRβ induces expression of epithelial markers, stimulates STAT1 and apoptotic activity, and represses cell cycle progression and the PI3K pathway. Modulation of these pathways ultimately repress the proliferative capacity of anaplastic cancer cells.
Paper: THYROID HORMONE RECEPTOR BETA INDUCES A TUMOR SUPPRESSIVE PROGRAM IN ANAPLASTIC THYROID CANCER. Eric L. Bolf, et al. Mol Cancer Res. ;18(10):1443-1452. PMC7541631, Figure 7:
Pathway figure: THYROID HORMONE RECEPTOR BETA INDUCES A TUMOR SUPPRESSIVE PROGRAM IN ANAPLASTIC THYROID CANCER.
